MER proto-oncogene, tyrosine kinase
Class: catalytic receptor
Family: Type XI RTKs: TAM (TYRO3-, AXL- and MER-TK) receptor family
Genes: human MERTK; mouse Mertk; rat Mertk

Ligands:
1. Endogenous: growth arrest specific protein 6 [GAS6] (non-selective; human; PMID 8939948)
2. Approved drug: gilteritinib (inhibitor, inhibition; pIC50 8.5; human; PMID 27908881)
3. A-910 (inhibitor, inhibition; pIC50 8.4; human; PMID 39283694)
4. BMS-777607 (inhibitor, inhibition; pIC50 7.8; human; PMID 19260711)
5. LDC1267 (inhibitor, inhibition; pIC50 8.3; human; PMID 24553136)
6. MK-2461 (inhibitor, inhibition; pIC50 7.6; human; PMID 20145145)
7. MerTK inhibitor 11 (inhibitor, inhibition; pIC50 7.7; human; PMID 40391976)
8. RIPK1 inhibitor 22b (inhibitor, inhibition; pIC50 7.5; human; PMID 30480444)
9. SLC-391 (inhibitor, inhibition; pIC50 6.3; human)
10. UNC4203 (inhibitor, inhibition; pKi 9.4; human; PMID 30347155)
11. UNC8969 (inhibitor, inhibition; pIC50 9.0; human; PMID 38556760)
12. adrixetinib (inhibitor, inhibition; pKd 7.0; human)
13. belizatinib (inhibitor, inhibition; pKd 7.7; human; PMID 22734674)
14. denfivontinib (inhibitor, inhibition; pIC50 9.0; human; PMID 24532805)
15. merestinib (inhibitor, inhibition; pKd 9.1; human; PMID 23275061)
16. metatinib (inhibitor, inhibition; pKi 7.7; human; PMID 36056187)
17. metatinib (inhibitor, inhibition; pIC50 6.9; human; PMID 36056187)
18. sitravatinib (inhibitor, inhibition, non-selective; pIC50 8.7; human; PMID 26675259)
19. zanzalintinib (inhibitor, inhibition; pIC50 8.0; human)